Organism: Homo sapiens

Complexes listed under this subunit:
- [this subunit] x2 [PDB; PDB:5o9h]

Subunit: C5AR1